94 reactions in ModelSEED biochemistry, ordered through shared intermediates.

1. formate:NADP+ oxidoreductase (rxn00103): NADP + Formate <=> NADPH + CO2. EC 1.17.1.10, 1.2.1.43
2. Acetate:CoA ligase (AMP-forming) (rxn00175): ATP + CoA + Acetate <=> PPi + AMP + Acetyl-CoA. EC 6.2.1.1; dG'0 -1.4 +/- 0.5 kcal/mol (openTECR)
3. acetyl-CoA:phosphate acetyltransferase (rxn00173): Phosphate + Acetyl-CoA <=> CoA + Acetylphosphate. EC 2.3.1.8; dG'0 2.9 +/- 0.2 kcal/mol (openTECR)
4. ATP:acetate phosphotransferase (rxn00225): ATP + Acetate <=> ADP + Acetylphosphate. EC 2.7.2.1, 2.7.2.15; dG'0 3.2 +/- 0.4 kcal/mol (openTECR)
5. (S)-malate:NAD+ oxidoreductase (rxn00248): NAD + L-Malate <=> NADH + Oxaloacetate + H+. EC 1.1.1.299, 1.1.1.37; dG'0 5.6 +/- 1.1 kcal/mol (openTECR)
6. Formate:NAD+ oxidoreductase (rxn00371): NAD + Formate <=> NADH + CO2. EC 1.17.1.9, 1.2.1.2
7. O-phospho-L-serine phosphohydrolase (rxn00420): H2O + phosphoserine => Phosphate + L-Serine. EC 3.1.3.3; dG'0 -2.5 +/- 0.5 kcal/mol (openTECR)
8. L-Serine:glyoxylate aminotransferase (rxn00424): Glyoxalate + L-Serine <=> Glycine + Hydroxypyruvate. EC 2.6.1.45; dG'0 -0.8 +/- 0.4 kcal/mol (eQuilibrator)
9. D-Glycerate:NAD+ 2-oxidoreductase (rxn01011): NAD + Glycerate <=> NADH + H+ + Hydroxypyruvate. EC 1.1.1.26, 1.1.1.29, 1.1.1.81; dG'0 7.2 +/- 1.2 kcal/mol (openTECR)
10. 5,10-Methylenetetrahydrofolate:glycine hydroxymethyltransferase (rxn00692): H2O + Glycine + 5-10-Methylenetetrahydrofolate <=> L-Serine + Tetrahydrofolate. EC 2.1.2.1; dG'0 1.5 +/- 0.2 kcal/mol (openTECR)
11. 5,10-methylenetetrahydromethanopterin:glycine hydroxymethyltransferase (rxn15964): L-Serine + H4MPT <=> H2O + Glycine + 5,10-Methylenetetrahydromethanopterin. EC 2.1.2.-, 2.1.2.1; dG'0 -1.7 +/- 0.0 kcal/mol (openTECR)
12. 5,10-Methylenetetrahydromethanopterin:coenzyme-F420 oxidoreductase (rxn03079): H+ + Coenzyme F420 + 5,10-Methylenetetrahydromethanopterin <=> Reduced coenzyme F420 + 5,10-Methenyltetrahydromethanopterin. EC 1.12.98.2, 1.5.98.1, 1.5.99.9
13. 5,10-Methenyltetrahydromethanopterin 10-hydrolase (decyclizing) (rxn02480): H2O + 5,10-Methenyltetrahydromethanopterin <=> H+ + 5-Formyl-H4MPT. EC 3.5.4.27
14. Formylmethanofuran:5,6,7,8-tetrahydromethanopterin 5-formyltransferase (rxn02431): Methanofuran + 5-Formyl-H4MPT => H+ + Formylmethanofuran + H4MPT. EC 2.3.1.101
15. Formylmethanofuran:(acceptor) oxidoreductase (rxn06294): H2O + Formylmethanofuran + A <=> CO2 + Methanofuran + AH2. EC 1.2.99.5
16. (S)-Malate:CoA ligase (ADP-forming) (rxn00934): ATP + CoA + L-Malate <=> ADP + Phosphate + Malyl-CoA. EC 6.2.1.9; dG'0 -1.3 +/- 2.0 kcal/mol (dGPredictor)
17. (3S)-3-carboxy-3-hydroxypropanoyl-CoA glyoxylate-lyase (acetyl-CoA-forming) (rxn00331): Malyl-CoA <=> Acetyl-CoA + Glyoxalate. EC 4.1.3.24; dG'0 3.5 +/- 0.0 kcal/mol (openTECR)
18. R08331 (rxn11858): H2O + Acetyl-CoA + 2-Oxoadipate => CoA + H+ + (R)-(homo)2citrate. EC 4.1.3.-; dG'0 -9.3 +/- 0.5 kcal/mol (eQuilibrator)
19. R212-RXN.c (rxn10595): (R)-(homo)2citrate <=> H2O + cis-(homo)2aconitate. EC 4.2.1.114; dG'0 1.6 +/- 0.5 kcal/mol (eQuilibrator)
20. R213-RXN.c (rxn10468): H2O + cis-(homo)2aconitate <=> (-)threo-iso(homo)2citrate. EC 4.2.1.114; dG'0 0.2 +/- 0.5 kcal/mol (eQuilibrator)
21. (-)-threo-iso(homo)2-citrate:NAD+ oxidoreductase (decarboxylating) (rxn39886): NAD + (-)threo-iso(homo)2citrate <=> NADH + CO2 + 2-Oxopimelate
22. R08332 (rxn11859): H2O + Acetyl-CoA + 2-Oxopimelate <=> CoA + H+ + (R)-(homo)3citrate. EC 4.1.3.-; dG'0 -8.5 +/- 0.4 kcal/mol (eQuilibrator)
23. R216-RXN.c (rxn10596): (R)-(homo)3citrate <=> H2O + cis-(homo)3aconitate. EC 4.2.1.114; dG'0 1.6 +/- 0.5 kcal/mol (eQuilibrator)
24. R217-RXN.c (rxn10469): H2O + cis-(homo)3aconitate <=> (-)threo-iso(homo)3citrate. EC 4.2.1.114; dG'0 0.2 +/- 0.5 kcal/mol (eQuilibrator)
25. (-)-threo-iso(homo)3-citrate:NAD+ oxidoreductase (decarboxylating) (rxn39887): NAD + (-)threo-iso(homo)3citrate <=> NADH + CO2 + 2-Oxosuberate
26. R08328 (rxn11855): H+ + 2-Oxosuberate => CO2 + 7-oxoheptanoic acid
27. 3-Phosphoserine:2-oxoglutarate aminotransferase (rxn02914): 2-Oxoglutarate + phosphoserine <=> L-Glutamate + 3-Phosphonooxypyruvate. EC 2.6.1.52; dG'0 2.8 +/- 0.5 kcal/mol (openTECR)
28. Methylamine:L-glutamate N-methyltransferase (rxn01160): L-Glutamate + Methanamine <=> NH3 + N-Methyl-L-glutamate. EC 2.1.1.21
29. N-methyl-L-glutamate:acceptor oxidoreductase (demethylating) (rxn05869): H2O + N-Methyl-L-glutamate + A <=> L-Glutamate + Formaldehyde + AH2. EC 1.5.99.5
30. Formaldehyde:NAD+ oxidoreductase (rxn00429): H2O + NAD + Formaldehyde => NADH + Formate + 2 H+. EC 1.2.1.46; dG'0 -9.8 +/- 0.5 kcal/mol (eQuilibrator)
31. (R)-2-phospho-3-sulfolactate phosphohydrolase (rxn04036): H2O + (2R)-Phosphosulfolactate => Phosphate + (2R)-3-Sulfolactate. EC 3.1.3.71; dG'0 -3.1 +/- 0.4 kcal/mol (eQuilibrator)
32. (R)-2-hydroxyacid:NAD+ oxidoreductase (rxn04934): NAD + (2R)-3-Sulfolactate <=> NADH + H+ + 3-Sulfopyruvate. EC 1.1.1.272, 1.1.1.337; dG'0 6.4 +/- 0.3 kcal/mol (eQuilibrator)
33. sulfopyruvate carboxy-lyase (rxn04026): H+ + 3-Sulfopyruvate => CO2 + Sulfoacetaldehyde. EC 4.1.1.79
34. (2R)-O-phospho-3-sulfolactate sulfo-lyase (rxn07307): (2R)-Phosphosulfolactate <=> Phosphoenolpyruvate + Sulfite. EC 4.4.1.19
35. phosphate:oxaloacetate carboxy-lyase (adding phosphate;phosphoenolpyruvate-forming) (rxn00251): H2O + CO2 + Phosphoenolpyruvate => Phosphate + Oxaloacetate + H+. EC 4.1.1.31
36. ATP:(R)-glycerate 2-phosphotransferase (rxn08647): ATP + Glycerate <=> ADP + H+ + 2-Phospho-D-glycerate. EC 2.7.1.-, 2.7.1.165, 2.7.1.31; dG'0 -1.6 +/- 0.2 kcal/mol (eQuilibrator)
37. 2-phospho-D-glycerate hydro-lyase (phosphoenolpyruvate-forming) (rxn00459): 2-Phospho-D-glycerate <=> H2O + Phosphoenolpyruvate. EC 4.2.1.11; dG'0 -0.8 +/- 0.3 kcal/mol (openTECR)
38. ATP:pyruvate,water phosphotransferase (rxn00147): H2O + ATP + Pyruvate <=> Phosphate + AMP + Phosphoenolpyruvate + 2 H+. EC 2.7.9.2; dG'0 -2.5 +/- 0.0 kcal/mol (openTECR)
39. R08323 (rxn10425): ATP + L-Threonine + 7-mercaptoheptanoic acid <=> ADP + Phosphate + H+ + 7-mercaptoheptanoylthreonine
40. R08217 (rxn10475): ATP + 7-mercaptoheptanoylthreonine <=> ADP + H+ + HTP. EC 2.7.1.-; dG'0 -2.4 +/- 0.4 kcal/mol (eQuilibrator)
41. 2-(Methylthio)ethanesulfonate:N-(7-thioheptanoyl)-3-O-phosphothreonine S-(2-sulfoethyl)thiotransferase (rxn03127): Methyl CoM + HTP <=> Methane + CoM-S-S-CoB. EC 2.8.4.1
42. Methane,NADH:oxygen oxidoreductase (hydroxylating) (rxn00843): NADH + O2 + H+ + Methane => H2O + NAD + Methanol. EC 1.14.13.25
43. methanol:NAD+ oxidoreductase (rxn00430): NAD + Methanol <=> NADH + Formaldehyde + H+. EC 1.1.1.244
44. Formaldehyde:formaldehyde oxidoreductase (rxn00435): H2O + 2 Formaldehyde => Formate + H+ + Methanol. EC 1.2.98.1, 1.2.99.4
45. Methanol:oxygen oxidereductase (rxn00432): O2 + Methanol => H2O2 + Formaldehyde. EC 1.1.3.13
46. D-Xylulose-5-phosphate:formaldehyde glycolaldehydetransferase (rxn01048): Formaldehyde + D-Xylulose5-phosphate <=> Glyceraldehyde3-phosphate + Glycerone. EC 2.2.1.3; dG'0 -4.3 +/- 0.7 kcal/mol (eQuilibrator)
47. ATP:glycerone phosphotransferase (rxn00744): ATP + Glycerone <=> ADP + H+ + Glycerone-phosphate. EC 2.7.1.29; dG'0 -3.1 +/- 1.5 kcal/mol (dGPredictor)
48. D-fructose-1,6-bisphosphate D-glyceraldehyde-3-phosphate-lyase (glycerone-phosphate-forming) (rxn00786): D-fructose-1,6-bisphosphate <=> Glycerone-phosphate + Glyceraldehyde3-phosphate. EC 4.1.2.13; dG'0 5.6 +/- 0.5 kcal/mol (openTECR)
49. 1-Hydroxypentane-1,2,5-tricarboxylate:NAD+ oxidoreductase (decarboxylating) (rxn11745): NAD + 1-Hydroxypentane-1,2,5-tricarboxylate <=> NADH + CO2 + 2-Oxopimelate. EC 1.1.1.-
50. 1-Hydroxyhexane-1,2,6-tricarboxylate:NAD+ oxidoreductase (decarboxylating) (rxn11746): NAD + 1-Hydroxyhexane-1,2,6-tricarboxylate <=> NADH + CO2 + 2-Oxosuberate. EC 1.1.1.-
51. 4-hydroxyphenylpyruvate:5-amino-6-(D-ribitylamino)uracil 4-hydroxybenzyltransferase (rxn16233): H2O + 2 S-Adenosyl-L-methionine + p-hydroxyphenylpyruvate + 4--1-D-Ribitylamino-5-aminouracil => NH3 + 2 L-Methionine + 2 H+ + Oxalate + 2 5'-Deoxyadenosine + 7,8-didemethyl-8-hydroxy-5-deazariboflavin. EC 2.5.1.77
52. (2S)-lactyl-2-diphospho-5'-guanosine:7,8-didemethyl-8-hydroxy-5-deazariboflavin lactylphosphotransferase (rxn16235): 7,8-didemethyl-8-hydroxy-5-deazariboflavin + lactyl-(2)-diphospho-(5')-guanosine <=> H+ + GMP + Coenzyme F420-0. EC 2.7.8.28
53. L-glutamate:coenzyme F420-0 ligase (GDP-forming) (rxn16236): L-Glutamate + GTP + Coenzyme F420-0 <=> Phosphate + GDP + H+ + Coenzyme F420-1. EC 6.3.2.31
54. L-glutamate:coenzyme F420-1 ligase (GDP-forming) (rxn16237): L-Glutamate + GTP + Coenzyme F420-1 <=> Phosphate + GDP + H+ + Coenzyme F420. EC 6.3.2.34
55. L-glutamate:coenzyme gamma-F420-2 (ADP-forming) (rxn16238): ATP + L-Glutamate + Coenzyme F420 <=> ADP + Phosphate + H+ + Coenzyme F420-3. EC 6.3.2.32
56. GTP:2-phospho-L-lactate guanylyltransferase (rxn16234): GTP + H+ + (2S)-2-Phospholactate <=> PPi + lactyl-(2)-diphospho-(5')-guanosine. EC 2.7.7.68; dG'0 -0.5 +/- 0.6 kcal/mol (eQuilibrator)
57. unnamed reaction (rxn40206): 7-mercaptoheptanoic acid => 7-oxoheptanoic acid
58. S-Formylglutathione hydrolase (rxn00377): H2O + S-Formylglutathione => GSH + Formate + H+. EC 3.1.2.12; dG'0 -10.2 +/- 0.6 kcal/mol (eQuilibrator)
59. ATP:D-fructose-6-phosphate 1-phosphotransferase (rxn00545): ATP + D-fructose-6-phosphate <=> ADP + H+ + D-fructose-1,6-bisphosphate. EC 2.7.1.11; dG'0 -4.7 +/- 0.7 kcal/mol (openTECR)
60. D-Fructose-1,6-bisphosphate 1-phosphohydrolase (rxn00549): H2O + D-fructose-1,6-bisphosphate => Phosphate + D-fructose-6-phosphate. EC 3.1.3.11; dG'0 -2.7 +/- 1.1 kcal/mol (openTECR)
61. D-arabino-hex-3-ulose-6-phosphate isomerase (rxn03644): D-arabino-6-Phospho-hex-3-ulose <=> D-fructose-6-phosphate. EC 5.3.1.27; dG'0 -3.2 +/- 0.0 kcal/mol (openTECR)
62. 3-Phospho-D-glycerate:NAD+ 2-oxidoreductase (rxn01101): NAD + 3-Phosphoglycerate <=> NADH + H+ + 3-Phosphonooxypyruvate. EC 1.1.1.95; dG'0 7.7 +/- 1.3 kcal/mol (openTECR)
63. 2-Phospho-D-glycerate 2,3-phosphomutase (rxn01106): 2-Phospho-D-glycerate <=> 3-Phosphoglycerate. EC 5.4.2.1, 5.4.2.11, 5.4.2.12; dG'0 -1.4 +/- 0.2 kcal/mol (openTECR)
64. Trimethylamine-N-oxide formaldehyde-lyase (rxn01818): H+ + (CH3)3NO => Formaldehyde + (CH3)2NH. EC 4.1.2.32
65. D-arabino-hex-3-ulose-6-phosphate formaldehyde-lyase (D-ribulose-5-phosphate-forming) (rxn03643): Formaldehyde + D-Ribulose5-phosphate <=> D-arabino-6-Phospho-hex-3-ulose. EC 4.1.2.43; dG'0 -6.1 +/- 0.0 kcal/mol (openTECR)
66. NADH:trimethylamine-N-oxide oxidoreductase (rxn01862): H+ + (CH3)3NO + FADH2 => H2O + FAD + (CH3)3N. EC 1.6.6.9
67. N,N,N-trimethylamine,NADPH:oxygen oxidoreductase (N-oxide-forming) (rxn03899): NADH + O2 + (CH3)3N => H2O + NAD + (CH3)3NO. EC 1.14.13.148, 1.14.13.8
68. 5-Methyl-5,6,7,8-tetrahydromethanopterin:2-mercaptoethanesulfonate 2-methyltransferas (rxn03020): CoM + 5-Methyl-H4MPT => H4MPT + Methyl CoM. EC 2.1.1.86
69. R08058 (rxn07847): Formaldehyde + H4MPT <=> H2O + 5,10-Methylenetetrahydromethanopterin. EC 4.2.1.147, 4.3.-.-
70. 5,10-Methylenetetrahydromethanopterin:coenzyme-F420 oxidoreductase (rxn03085): Reduced coenzyme F420 + 5,10-Methylenetetrahydromethanopterin <=> Coenzyme F420 + 5-Methyl-H4MPT. EC 1.5.98.2, 1.5.99.11
71. Coenzyme B:coenzyme M:methanophenazine oxidoreductase (rxn03126): CoM-S-S-CoB + Dihydromethanophenazine <=> CoM + HTP + Methanophenazine. EC 1.8.98.1
72. Methanol: coenzyme M methyltransferase (rxn10568): Methanol + CoM => H2O + Methyl CoM. EC 2.1.1.-, 2.1.1.90
73. Trimethylamine methyltransferase (rxn10613): (CH3)3N + CoM <=> (CH3)2NH + Methyl CoM. EC 2.1.1.-
74. dimethylamine:electron-transferring flavoprotein oxidoreductase (rxn06020): H2O + (CH3)2NH + Electron-transferring flavoprotein <=> Formaldehyde + Methanamine + Reduced electron-transferring flavoprotein. EC 1.5.8.1
75. S-(hydroxymethyl)glutathione synthase (rxn04791): GSH + Formaldehyde <=> S-(Hydroxymethyl)glutathione. EC 4.4.1.22; dG'0 -2.4 +/- 0.7 kcal/mol (eQuilibrator)
76. S-(hydroxymethyl)glutathione dehydrogenase (rxn04792): NAD + S-(Hydroxymethyl)glutathione <=> NADH + H+ + S-Formylglutathione. EC 1.-.-.-, 1.1.1.284; dG'0 2.8 +/- 0.7 kcal/mol (eQuilibrator)
77. carbon-monoxide:acceptor oxidoreductase (rxn05803): H2O + CO + A <=> CO2 + AH2. EC 1.2.99.2
78. trimethylamine:electron-transferring flavoprotein oxidoreductase(demethylating) (rxn06177): H2O + (CH3)3N + Electron-transferring flavoprotein <=> Formaldehyde + (CH3)2NH + Reduced electron-transferring flavoprotein. EC 1.5.8.2
79. dimethylamine:5-hydroxybenzimidazolylcobamide Co-methyltransferase (rxn16845): (CH3)2NH + CoM <=> Methanamine + Methyl CoM. EC 2.1.1.249
80. methylamine:amicyanin oxidoreductase (deaminating) (rxn13964): H2O + Methanamine + A <=> NH3 + Formaldehyde + AH2. EC 1.4.9.1
81. Hydrogen:Coenzyme F420 oxidoreductase (rxn06299): Reduced coenzyme F420 => Coenzyme F420 + H2. EC 1.12.98.1; dG'0 -33.2 +/- 2.1 kcal/mol (dGPredictor)
82. hydrogen:N5,N10-methenyltetraydromethanopterin oxidoreductase (rxn06696): 5,10-Methenyltetrahydromethanopterin + H2 <=> H+ + 5,10-Methylenetetrahydromethanopterin. EC 1.12.98.2
83. R08059 (rxn07848): NADP + 5,10-Methylenetetrahydromethanopterin <=> NADPH + 5,10-Methenyltetrahydromethanopterin. EC 1.5.1.-
84. carbon-monoxide,water:ferredoxin oxidoreductase (rxn07189): H2O + CO + Oxidizedferredoxin <=> CO2 + 3 H+ + Reducedferredoxin. EC 1.2.7.4
85. pyruvate:ferredoxin 2-oxidoreductase (CoA-acetylating) (rxn13974): CO2 + Acetyl-CoA + H+ + 2 Reducedferredoxin <=> CoA + Pyruvate + 2 Oxidizedferredoxin. EC 1.2.7.-, 1.2.7.1
86. R08060 (rxn07849): H2O + Formylmethanofuran => Formate + Methanofuran. EC 1.2.99.5
87. methanol:ferricytochrome-c oxidoreductase (rxn14207): 2 Cytochrome c3+ + Methanol <=> Formaldehyde + 2 Cytochrome c2+. EC 1.1.2.7
88. carbon monoxide dehydrogenase/acetyl-CoA synthase (CODH/ACS) (rxn15962): Acetyl-CoA + H+ + H4MPT <=> CoA + CO + 5-Methyl-H4MPT. EC 1.2.7.4, 1.2.99.2, 2.1.1.-, 2.3.1.-, 2.3.1.169
89. R09153 (rxn16015): CoM => Sulfoacetaldehyde
90. methane,quinol:oxygen oxidoreductase (rxn16360): O2 + Methane + p-Hydroquinone <=> H2O + Methanol + C15602. EC 1.14.18.3
91. methanol:ferricytochrome-c oxidoreductase (rxn39283): Methanol + 2 Cytochrome cL <=> Formaldehyde + 2 H+ + 2 Reduced cytochrome cL
92. monomethylamine:5-hydroxybenzimidazolylcobamide Co-methyltransferase (rxn16844): Methanamine + CoM <=> NH3 + Methyl CoM. EC 2.1.1.248
93. methylamine:amicyanin oxidoreductase (deaminating) (rxn39269): H2O + Methanamine + 2 Amicyanin <=> NH3 + Formaldehyde + 2 H+ + 2 Reduced amicyanin
94. N,N,N-trimethylamine,NADPH:oxygen oxidoreductase (N-oxide-forming) (rxn39508): NADPH + O2 + (CH3)3N => H2O + NADP + (CH3)3NO. EC 1.14.13.148

Name of this KEGG pathway: Methane metabolism